Reaction: 2 Geranylgeranyl diphosphate <-> 2 Diphosphate + Phytoene (SABIO-RK)

Pantoea ananas: phytoene synthase (EC 2.5.1.32), crtB (P21683). Source: Expression of an active phytoene synthase from Erwinia uredovora and biochemical properties of the enzyme (PMID 9593819).
  Geranylgeranyl diphosphate => Phytoene + Diphosphate; cofactor Mn2+, Mg2+, ATP; rate law Michaelis-Menten; recombinant; pH 8, 37 °C; concentration(unknown compound) 1.428 mg/ml, concentration(Mn2+) 0.006 M, Km(Geranylgeranyl diphosphate) 4.1e-05 M, concentration(ATP) 0.01 M, concentration(Mg2+) 0.004 M
  Geranylgeranyl diphosphate => Diphosphate + Phytoene; inhibited by Squalestatin; cofactor Mn2+, ATP, Mg2+
Solanum lycopersicum: phytoene synthase (EC 2.5.1.32), PSY1 (P08196). Source: Phytoene synthase from tomato (Lycopersicon esculentum) chloroplasts--partial purification and biochemical properties (PMID 10987554).
  Geranylgeranyl diphosphate => Diphosphate + Phytoene; tissue pericarp; cofactor Mn2+, ATP; rate law Michaelis-Menten; pH 8, 28 °C; Km(Geranylgeranyl diphosphate) 1e-05 M, concentration(ATP) 0.003 M, Vmax 8.333e-13 mol s^-1 g^-1, concentration(Mn2+) 0.006 M
  Geranylgeranyl diphosphate => Diphosphate + Phytoene; tissue pericarp; inhibited by Squalestatin; cofactor Mn2+, ATP; rate law Inhibition; pH 8, 28 °C; Ki(Squalestatin) 9e-09 M, concentration(Mn2+) 0.006 M, concentration(ATP) 0.003 M
  Geranylgeranyl diphosphate => Diphosphate + Phytoene; tissue pericarp; inhibited by Phosphate; cofactor ATP, Mn2+; rate law Inhibition; pH 8, 28 °C; Ki(Phosphate) 0.0002 M, concentration(ATP) 0.003 M, concentration(Mn2+) 0.006 M
  Geranylgeranyl diphosphate => Diphosphate + Phytoene; tissue pericarp; inhibited by NADP+; cofactor ATP, Mn2+; rate law Inhibition; pH 8, 28 °C; concentration(Mn2+) 0.006 M, Ki(NADP+) 2e-07 M, concentration(ATP) 0.003 M
  Geranylgeranyl diphosphate => Phytoene + Diphosphate; tissue pericarp; inhibited by NADPH; cofactor ATP, Mn2+; rate law Inhibition; pH 8, 28 °C; concentration(ATP) 0.003 M, concentration(Mn2+) 0.006 M, Ki(NADPH) 0.0004 M
  Geranylgeranyl diphosphate => Diphosphate + Phytoene; tissue pericarp; inhibited by ADP; cofactor Mn2+, ATP; rate law Inhibition; pH 8, 28 °C; concentration(ATP) 0.003 M, Ki(ADP) 0.0043 M, concentration(Mn2+) 0.006 M
  Geranylgeranyl diphosphate => Diphosphate + Phytoene; tissue pericarp; inhibited by AMP; cofactor Mn2+, ATP; rate law Inhibition; pH 8, 28 °C; concentration(ATP) 0.003 M, Ki(AMP) 0.0043 M, concentration(Mn2+) 0.006 M
  Geranylgeranyl diphosphate => Phytoene + Diphosphate; tissue pericarp; inhibited by GTP; cofactor ATP, Mn2+; rate law Inhibition; pH 8, 28 °C; Ki(GTP) 0.0005 M, concentration(ATP) 0.003 M, concentration(Mn2+) 0.006 M
Solanum lycopersicum: phytoene synthase (EC 2.5.1.32), PSY2 (P37273). Source: Phytoene synthase from tomato (Lycopersicon esculentum) chloroplasts--partial purification and biochemical properties (PMID 10987554).
  Geranylgeranyl diphosphate => Diphosphate + Phytoene; tissue pericarp; cofactor Mn2+, ATP; rate law Michaelis-Menten; pH 8, 28 °C; Km(Geranylgeranyl diphosphate) 5e-06 M, concentration(ATP) 0.003 M, Vmax 8.333e-13 mol s^-1 g^-1, concentration(Mn2+) 0.006 M
  Geranylgeranyl diphosphate => Phytoene + Diphosphate; tissue pericarp; cofactor ATP, Mn2+; pH 8, 28 °C; Km(ATP) 0.002 M, concentration(Mn2+) 0 to 0.006 M, Km(Mn2+) 0.0004 M, concentration(ATP) 0 to 0.003 M
  Geranylgeranyl diphosphate => Diphosphate + Phytoene; tissue pericarp; inhibited by Squalestatin; cofactor ATP, Mn2+; rate law Inhibition; pH 8, 28 °C; concentration(ATP) 0.003 M, concentration(Mn2+) 0.006 M, Ki(Squalestatin) 7e-09 M
  Geranylgeranyl diphosphate => Phytoene + Diphosphate; tissue pericarp; inhibited by Phosphate; cofactor Mn2+, ATP; rate law Inhibition; pH 8, 28 °C; concentration(ATP) 0.003 M, concentration(Mn2+) 0.006 M, Ki(Phosphate) 0.0002 M
  Geranylgeranyl diphosphate => Diphosphate + Phytoene; tissue pericarp; inhibited by NADP+; cofactor Mn2+, ATP; rate law Inhibition; pH 8, 28 °C; Ki(NADP+) 2e-07 M, concentration(Mn2+) 0.006 M, concentration(ATP) 0.003 M
  Geranylgeranyl diphosphate => Diphosphate + Phytoene; tissue pericarp; inhibited by NADPH; cofactor ATP, Mn2+; rate law Inhibition; pH 8, 28 °C; Ki(NADPH) 0.0001 M, concentration(ATP) 0.003 M, concentration(Mn2+) 0.006 M
  Geranylgeranyl diphosphate => Phytoene + Diphosphate; tissue pericarp; inhibited by ADP; cofactor ATP, Mn2+; rate law Inhibition; pH 8, 28 °C; concentration(Mn2+) 0.006 M, Ki(ADP) 0.003 M, concentration(ATP) 0.003 M
  Geranylgeranyl diphosphate => Diphosphate + Phytoene; tissue pericarp; inhibited by AMP; cofactor ATP, Mn2+; rate law Inhibition; pH 8, 28 °C; concentration(ATP) 0.003 M, concentration(Mn2+) 0.006 M, Ki(AMP) 0.001 M
  Geranylgeranyl diphosphate => Diphosphate + Phytoene; tissue pericarp; inhibited by GTP; cofactor ATP, Mn2+; rate law Inhibition; pH 8, 28 °C; Ki(GTP) 0.0053 M, concentration(Mn2+) 0.006 M, concentration(ATP) 0.003 M